Organism: Wolbachia sp. subsp. Drosophila simulans (strain wRi)

Member: Ubiquinone/menaquinone biosynthesis C-methyltransferase UbiE, gene ubiE (WRi_003960), UniProt C0R2Q3, EC 2.1.1.163, 2.1.1.201
  a 2-demethylmenaquinol + S-adenosyl-L-methionine = a menaquinol + S-adenosyl-L-homocysteine + H(+) [RHEA:42640]
  a 2-methoxy-6-(all-trans-polyprenyl)benzene-1,4-diol + S-adenosyl-L-methionine = a 5-methoxy-2-methyl-3-(all-trans-polyprenyl)benzene-1,4-diol + S-adenosyl-L-homocysteine + H(+) [RHEA:28286]
  Evidence for the pathway: by sequence model

Pathway: ubiquinone biosynthesis (cofactor biosynthesis) in Wolbachia sp. subsp. Drosophila simulans (strain wRi).
